LTP4, non-specific lipid-transfer protein 4 (Arabidopsis thaliana)
============================================================

Lipid-related gene in the LIPID MAPS Proteome Database (LMP010671). Gene ID 836050. UniProt Q9LLR6.

Synonyms: lipid transfer protein 4; LTP4; MNC17.4; MNC17_4
Alternate names: non-specific lipid-transfer protein 4
Function: Plant non-specific lipid-transfer proteins transfer phospholipids as well as galactolipids across membranes. May play a role in wax or cutin deposition in the cell walls of expanding epidermal cells and certain secretory tissues (By similarity). {ECO:0000250}.
Similarity: Belongs to the plant LTP family. {ECO:0000305}.
GO function: lipid binding (IEA)
GO process: lipid transport (TAS); response to abscisic acid (IEP); response to salt stress (IEP); response to water deprivation (IEP)
Domains: Bifunctional inhibitor/plant lipid transfer protein/seed storage helical domain; Plant lipid transfer protein/Par allergen